# Trichotillomania
KEGG disease H00864
Category: Mental and behavioural disorder

Trichotillomania (TTM) is a chronic behavioral disorder characterized by the irresistible urge to pull out one's hair, resulting in noticeable hair loss. Mutations in SLITRK1 are found in patients with TTM.

## Genes
- SLITRK1 (SLIT and NTRK like family member 1)

## Classification
- Human diseases in ICD-11 classification > 06 Mental, behavioural or neurodevelopmental disorders > Obsessive-compulsive or related disorders > 6B25  Body-focused repetitive behaviour disorders

## Comment
- Mutations in SLITRK1 are also found in patients with Tourette syndrome. [DS:H00862]

## Cross-references
- ICD-11: 6B25.0
- ICD-10: F63.3
- MeSH: D014256
- OMIM: 613229

## References
- Zuchner S et al. SLITRK1 mutations in trichotillomania. Mol Psychiatry 11:887-9 (2006) doi:10.1038/sj.mp.4001865
- Katayama K et al. Slitrk1-deficient mice display elevated anxiety-like behavior and noradrenergic abnormalities. Mol Psychiatry 15:177-84 (2010) doi:10.1038/mp.2008.97
